Organism: Streptococcus pyogenes serotype M4 (strain MGAS10750)

Sub-pathway: carbamoyl phosphate from L-arginine
Step 1 of 2: Arginine deiminase, gene arcA (MGAS10750_Spy1382), UniProt Q1J5Q4, EC 3.5.3.6
  L-arginine + H2O = L-citrulline + NH4(+) [RHEA:19597]
  Location: Cytoplasm
  Evidence for the pathway: by sequence model
Step 2 of 2: Ornithine carbamoyltransferase, gene arcB (MGAS10750_Spy1380), UniProt Q1J5Q6, EC 2.1.3.3
  carbamoyl phosphate + L-ornithine = L-citrulline + phosphate + H(+) [RHEA:19513]
  Location: Cytoplasm
  Evidence for the pathway: by sequence model

Pathway: L-arginine degradation via ADI pathway (amino-acid degradation) in Streptococcus pyogenes serotype M4 (strain MGAS10750).
